Sumatriptan
Mus musculus, Comparative Toxicogenomics Database, MeSH D018170

Interactions in context:
- Sumatriptan inhibits the reaction [Capsaicin results in increased expression of FOS protein] (PMID 12110114)
